One subsystem of iCstr1115FB23 (BioModels MODEL2304270002), a genome-scale metabolic model of Corynebacterium striatum: 12 reactions and 10 genes.

- D-Ribulose 5-phosphate → 3,4-dihydroxy-2-butanone 4-phosphate + Formate + H+ in the default. 3,4-Dihydroxy-2-butanone-4-phosphate synthase (EC 4.1.99.12), no gene assigned. KEGG R07281; MetaNetX MNXR97178.
- 4-(1-D-Ribitylamino)-5-aminouracil + 3,4-dihydroxy-2-butanone 4-phosphate → 6,7-Dimethyl-8-(1-D-ribityl)lumazine + 2 H2O + Phosphate + H+ in the default. Riboflavin synthase (EC 2.5.1.78, 2.5.1.9), encoded by ribH [I6I72_00755]. KEGG R04457; MetaNetX MNXR97501.
- 2 6,7-Dimethyl-8-(1-D-ribityl)lumazine + 2 H+ → 4-(1-D-Ribitylamino)-5-aminouracil + Riboflavin in the default. Riboflavin synthase (EC 2.5.1.9), encoded by I6I72_RS00765 [I6I72_00765]. Rhea 20772, 20773; KEGG R00066; MetaNetX MNXR103430.
- ATP + Riboflavin + H+ → ADP + FMN C17H19N4O9P in the default. Riboflavin kinase (EC 2.7.1.26), encoded by I6I72_RS12355 [I6I72_12355]. Rhea 14357, 14358; KEGG R00549; MetaNetX MNXR103429.
- FMN C17H19N4O9P + H2O → Phosphate + Riboflavin + 2 H+ in the default. Acid phosphatase (FMN) (EC 3.1.3.102, 3.1.3.2), encoded by I6I72_RS11220 [I6I72_11220] or I6I72_RS02515 [I6I72_02515]. Rhea 35587, 35588; KEGG R00548; MetaNetX MNXR95393.
- ATP + FMN C17H19N4O9P + H+ → Flavin adenine dinucleotide oxidized + Diphosphate in the default. FMN adenylyltransferase (EC 2.7.7.2), encoded by I6I72_RS12355 [I6I72_12355]. Rhea 17237, 17238; KEGG R00161; MetaNetX MNXR95501.
- FMN C17H19N4O9P + Nicotinamide adenine dinucleotide - reduced → Reduced FMN + Nicotinamide adenine dinucleotide + H+ in the default. FMN reductase (EC 1.5.1.-, 1.5.1.36, 1.5.1.39, 1.5.1.41, 1.5.1.42), encoded by I6I72_RS13150 [I6I72_13150] or I6I72_RS06655 [I6I72_06655]. Rhea 21620, 21621; KEGG R05705; MetaNetX MNXR99607.
- FMN C17H19N4O9P + Nicotinamide adenine dinucleotide phosphate - reduced → Reduced FMN + Nicotinamide adenine dinucleotide phosphate + H+ in the default. FMN reductase (EC 1.5.1.-, 1.5.1.38, 1.5.1.39), encoded by I6I72_RS06655 [I6I72_06655]. Rhea 21624, 21625; KEGG R05706; MetaNetX MNXR99597.
- GTP + 3 H2O → 2,5-Diamino-6-(ribosylamino)-4-(3H)-pyrimidinone 5'-phosphate + Formate + 2 H+ + Diphosphate in the default. GTP cyclohydrolase II (25drapp) (EC 3.5.4.25), encoded by I6I72_RS00760 [I6I72_00760]. Rhea 23704, 23705; KEGG R00425; MetaNetX MNXR100455.
- 2,5-Diamino-6-(ribosylamino)-4-(3H)-pyrimidinone 5'-phosphate + H2O + H+ → 5-Amino-6-(5'-phosphoribosylamino)uracil + Ammonium in the default. Diaminohydroxyphosphoribosylaminopryrimidine deaminase (25drapp) (EC 3.5.4.26), encoded by I6I72_RS12950 [I6I72_12950] or ribD [I6I72_00770]. Rhea 21868, 21869; KEGG R03459; MetaNetX MNXR97435.
- 5-Amino-6-(5'-phosphoribosylamino)uracil + H+ + Nicotinamide adenine dinucleotide phosphate - reduced → 5-Amino-6-(5'-phosphoribitylamino)uracil + Nicotinamide adenine dinucleotide phosphate in the default. 5-amino-6-(5-phosphoribosylamino)uracil reductase (EC 1.1.1.193), encoded by I6I72_RS12950 [I6I72_12950] or ribD [I6I72_00770]. Rhea 17845, 17846; KEGG R03458; MetaNetX MNXR95898.
- 5-Amino-6-(5'-phosphoribitylamino)uracil + H2O → 4-(1-D-Ribitylamino)-5-aminouracil + Phosphate in the default. Pyrimidine phosphatase (EC 3.1.3.-, 3.1.3.104), encoded by I6I72_RS02515 [I6I72_02515]. Rhea 25197, 25198; KEGG R07280; MetaNetX MNXR96145.

Subsystem: Riboflavin metabolism